Pathway figure: Producing unique chemicals by harnessing biocompatible chemistry
Paper: Harnessing biocompatible chemistry for developing improved and novel microbial cell factories. Jian‐Ming Liu, et al. Microb Biotechnol. 2020 Jan;13(1):54-66. PMC6922530, F4

Caption: Producing unique chemicals by harnessing biocompatible chemistry. The biocompatible reactions involved are highlighted by green background.A. The non‐enzymatic oxidative decarboxylation from α‐acetolactate to diacetyl (Module II) links the two metabolic pathways (Module I: from glucose to α‐acetolactate by glycolysis and α‐acetolactate synthase; Module III: from diacetyl to S‐acetoin and further to (S,S)‐2,3‐butanediol by butanediol dehydrogenase). The synthetic pathway for (S,S)‐2,3‐butanediol is redox neutral.B. The Pictet–Spengler chemical reaction is involved in the condensation of dopamine and 3,4‐DHPAA (3,4‐dihydroxyphenylacetaldehyde) to form (S)‐norlaudanosoline, which is an essential precursor for the synthesis of thebaine.C. The non‐enzymatic chemical reactions are responsible for the final steps in the synthesis of artemisinin from dihydroartemisinic acid (DHAA).D. Non‐enzymatic oxygenated metabolites in the presence of reactive oxygen species, 5‐F3t‐isoprostanes (IsoP) from EPA and F4t‐neuroprostanes (NeuroP) from DHA.E. The production of norisoprenoid by combining enzymatic and non‐enzymatic reactions in Bacillus cells. Menaquinone‐7, which is synthesized by combination of heptaprenyl diphosphate and 1,4‐dihydroxy‐2‐naphtoate (DHNA) through enzymatic reactions, can react with superoxide non‐enzymatically to form farnesylfarnesylacetone, one non‐C5‐units terpenoid. Another two norisoprenoids farnesylacetone and phytone can be formed similarly from menaquinone‐4 and phylloquinone, respectively.F. In the presence of phthalocyanine catalyst, phenyl cyclopropane can be achieved from styrene, which is biosynthesized in metabolically engineered E. coli. The vitamin E‐derived micelles provide compartmentalized space to accommodate this chemical reaction to alleviate the toxicity of styrene and further increase the production of phenyl cyclopropane with high titre and productivity.G. Non‐enzymatic glycosylation between an aldehyde group in glucose and an amino group in para‐aminobenzoate (PABA). It was found as a byproduct for producing PABA in engineered C. glutamicum.
